Intersection of Two Checkpoints: Could Inhibiting the DNA Damage Response Checkpoint Rescue Immune Checkpoint-Refractory Cancer?
Intersection of Two Checkpoints: Could Inhibiting the DNA Damage Response Checkpoint Rescue Immune Checkpoint-Refractory Cancer?. Peter H. Goff, et al. Cancers (Basel). 2021 Jul;13(14):3415. PMC8307089, F3

Potential role for an ATR inhibitor (ATRi) to overcome immune checkpoint inhibitor (ICI)-refractory Merkel cell carcinoma (MCC) and a clinical trial concept. (A) Prospective mechanism of action for an enhanced immune response in MCC treated with an ATRi ± radiotherapy (RT). (B) Schematic for a potential clinical trial of an ATRi for patients with MCC refractory to ICIs wherein an ATRi would be added to a patient’s ongoing PD-1 pathway blockade. Palliative RT may be utilized to control progressive lesions and potentially synergize with the ATRi. Abbreviations: cGAMP: cyclic guanosine monophosphate–adenosine monophosphate, α-PD-(L)1: anti-PD-(L)1, PFS: progression-free survival, RECIST: response evaluation criteria in solid tumors, SD: stable disease.
